Relations of Homo sapiens MIR641 in Comparative Toxicogenomics Database, through Pathway Commons

MIR641 is affected by Silver [PMID 26551752]; benzo[a]pyrene [PMID 27901495]; bisphenol A [PMID 30903817]; leflunomide [PMID 28988120]; progesterone [PMID 22950660].